Exosome-mediated ferroptosis propagation and mitochondrial-immune crosstalk mechanisms
Cell-specific exosomes in sepsis-associated ARDS: from immunometabolic reprogramming to precision medicine. Yihan Dang, et al. Front Immunol. 2026 Mar 27;17(NA). PMC13065658, F2

Exosome-mediated ferroptosis propagation and mitochondrial-immune crosstalk mechanisms. (A) Paracrine propagation of ferroptosis (upper panel): ATII cells undergoing lipid peroxidation release ferroptosis-related exosomes (red spheres) enriched with Transferrin Receptor 1 (TfR1) and 4-Hydroxynonenal (4-HNE) (46–48). Upon uptake by adjacent healthy alveolar epithelial cells, these vesicles transmit oxidative stress, inducing secondary ferroptosis and membrane rupture, thereby accelerating the disintegration of the alveolar barrier (49). (B) Mitochondria-dependent immune activation (lower panel): Damaged ATII cells simultaneously release mitochondrial exosomes (Mito-Exosomes, green rings) encapsulating mitochondrial DNA (mtDNA) (50). After alveolar macrophages engulf these exosomes, the carried mtDNA serves as a danger signal to activate the intracellular cGAS-STING pathway, triggering an inflammatory storm and recruiting neutrophils, thereby amplifying the pulmonary immune-inflammatory response (51, 52)

Possible Homo sapiens genes, matched automatically to the figure's text: TFRC, AGTR2, PGR-AS1, GAST, GALNS, PAGR1, STING1, LINC00689
